Pathway figure: Possible metabolic pathway of protopanaxadiol ginsenosides by gastric juice in the gastrointestinal tract after oral administration
Paper: Metabolism and drug interactions of Korean ginseng based on the pharmacokinetic properties of ginsenosides: Current status and future perspectives. Jong Dae Park, et al. J Ginseng Res. 2024 Mar 04;48(3). PMC11068998, F1
Possible Homo sapiens genes, matched automatically to the figure's text: KCNK1, RBL2, PIK3R1, TIMP1, TLE3

Caption: The possible metabolic pathway of protopanaxadiol ginsenosides by gastric juice in the gastrointestinal tract after oral administration. G: ginsenoside
